Organism: Pseudomonas aeruginosa PAO1
Location: Cytoplasmic
General function: Involved in nucleotide binding
Specific function: The gamma chain seems to interact with the delta subunit to transfer the beta subunit on the DNA

Reactions
Deoxynucleoside triphosphate + DNA <=> Pyrophosphate
Deoxynucleoside triphosphate + DNA(n) => Pyrophosphate + DNA(n+1)

Metabolites
dATP; dCTP; dGTP; Pyrophosphate; Thymidine 5'-triphosphate

Gene Ontology
Component: DNA polymerase complex; DNA polymerase III complex; macromolecular complex; protein complex
Function: adenyl nucleotide binding; adenyl ribonucleotide binding; ATP binding; binding; catalytic activity; DNA binding; DNA polymerase activity; DNA-directed DNA polymerase activity; hydrolase activity; hydrolase activity, acting on acid anhydrides; hydrolase activity, acting on acid anhydrides, in phosphorus-containing anhydrides; nucleic acid binding; nucleoside binding; nucleoside-triphosphatase activity; nucleotide binding; nucleotidyltransferase activity; purine nucleoside binding; pyrophosphatase activity; transferase activity; transferase activity, transferring phosphorus-containing groups
Process: cellular macromolecule metabolic process; DNA metabolic process; DNA replication; macromolecule metabolic process; metabolic process

Protein: DNA polymerase III subunit tau (dnaX, PA1532); also called DNA polymerase III subunit gamma